MNXR150704: (Z)-2-methylureidoacrylate-peracid amidohydrolase

Reaction: H(+) + (Z)-2-methyl-3-aminoperacrylic acid + carbamate = (Z)-2-methylureidoacrylate peracid + H2O
Mass and charge balanced.
Compounds:
- H(+) (MNXM1; mnx:PROTON), H, charge 1, SMILES [H+]
- (Z)-2-methyl-3-aminoperacrylic acid (MNXM4212; chebi:63250), C4H7NO3, charge 0, SMILES C/C(=C/N)C(=O)OO
- carbamate (MNXM742; chebi:13941), CH2NO2, charge -1, SMILES [H]N([H])C(=O)[O-]
- (Z)-2-methylureidoacrylate peracid (MNXM2585; chebi:63249), C5H8N2O4, charge 0, SMILES C/C(=C/NC(N)=O)C(=O)OO
- H2O (WATER; mnx:WATER), H2O, charge 0, SMILES [H]O[H]
EC numbers: 3.5.1.-; 3.5.1.110 (ureidoacrylate amidohydrolase)

The same reaction in each source database:
- KEGG R09949 ((Z)-2-methylureidoacrylate-peracid amidohydrolase): (Z)-2-Methylureidoacrylate peracid + H2O <=> (Z)-2-Methylperoxyaminoacrylate + Carbamate
- ModelSEED rxn16796 ((Z)-2-methylureidoacrylate-peracid amidohydrolase; R09949): H2O + (Z)-2-Methylureidoacrylate peracid = H+ + Carbamate + (Z)-2-Methylperoxyaminoacrylate
